NDUFB9: innate immunity interactions
Curated in InnateDB. Organism: Homo sapiens.

- NDUFB9 interacts with EGR1 (physical association; NDUFB9 dna). chromatin immunoprecipitation assay, prostate cancer cell line, PMID 19032775
- NDUFB9 interacts with IKBKAP (physical association). two hybrid, PMID 16169070